Diazinon
Sturnus vulgaris, Comparative Toxicogenomics Database, MeSH D003976

Interactions in context:
- BCHE protein affects the susceptibility to Diazinon (PMID 10871426)
